monofunctional glycosyltransferase
KEGG ortholog K12551
Symbol: sgtA
EC: 2.4.99.28

Pathways:
  Peptidoglycan biosynthesis (map00550)
  Metabolic pathways (map01100)

Functional classification:
  KEGG Orthology (KO) > Brite Hierarchies > Protein families: metabolism > Glycosyltransferases
  KEGG Orthology (KO) > Brite Hierarchies > Protein families: metabolism > Peptidoglycan biosynthesis and degradation proteins
  Enzymes > 2. Transferases > 2.4  Glycosyltransferases > 2.4.99  Transferring other glycosyl groups > 2.4.99.28  peptidoglycan glycosyltransferase
  Glycosyltransferases > Polysaccharide > Bacterial polysaccharide (excluding LPS)
  Peptidoglycan biosynthesis and degradation proteins > Peptidoglycan biosynthesis and degradation > Glycosyltransferase

Cross-references:
  COG: COG0744
  CAZy: GT51

References:
  Reed P et al. Monofunctional transglycosylases are not essential for Staphylococcus aureus cell wall synthesis. J Bacteriol 193:2549-56 (2011) PMID:21441517
